References for The Cytoskeleton-associated Protein 4 (CKAP4) Family (TC 8.A.149)

Harada, T., R. Sada, Y. Osugi, S. Matsumoto, T. Matsuda, M. Hayashi-Nishino, T. Nagai, A. Harada, and A. Kikuchi. (2020). Palmitoylated CKAP4 regulates mitochondrial functions through an interaction with VDAC2 at ER-mitochondria contact sites. J Cell Sci 133:.
Vedrenne, C., D.R. Klopfenstein, and H.P. Hauri. (2005). Phosphorylation controls CLIMP-63-mediated anchoring of the endoplasmic reticulum to microtubules. Mol. Biol. Cell 16: 1928-1937.